# Ni/Fe-hydrogenase 1 B-type cytochrome subunit
KEGG ortholog K03620
Symbol: hyaC

Pathways
* Two-component system (map02020)

Genes in model organisms
* Escherichia coli K-12 MG1655: hyaC

Cross-references
* COG: COG1969

References
* Menon NK et al. Cloning and sequencing of a putative Escherichia coli [NiFe] hydrogenase-1 operon containing six open reading frames. J Bacteriol 172:1969-77 (1990) PMID:2180913
